Type: small molecule
Organism: Homo sapiens

Targets:
- [this small molecule] up-regulates the activity of FBXO22 by chemical activation. PMID 31257023
- [this small molecule] up-regulates the activity of HBA1 by chemical activation. PMID 26557657
- [this small molecule] up-regulates the activity of HBB by chemical activation. PMID 26557657

Regulator: heme
Identifier: CHEBI:30413